Regulon: TyrR regulon
Organism: Shewanella loihica PV-4
Source: RegPrecise 3
Regulator type: Transcription factor
Regulation mode: activator
Size: 27 genes in 15 operons
Method: comparative genomics reconstruction; positions are relative to the first gene's start codon
Biological process: Amino acid utilization
Effector: Tyrosine; Phenylalanine
Regulator family: TyrR
Regulator locus tag: Shew_1437
Regulog: TyrR - Shewanellaceae

Regulated operons:
Operon ldh
  Site: GTGGAAAGCAAAATTGCCAC at -157 (score 5.1)
  ldh (Shew_1555): Leucine dehydrogenase (EC 1.4.1.9)
Operon aroA
  Site: TTGGCAAATTTTCATGCCAG at -268 (score 4)
  aroA (Shew_1952): 5-Enolpyruvylshikimate-3-phosphate synthase (EC 2.5.1.19)
Operon pepD
  Site: GTGGCAACTTAGTATGACAC at -123 (score 4.6)
  pepD (Shew_2852): Aminoacyl-histidine dipeptidase (Peptidase D) (EC 3.4.13.3)
Operon tyrR
  Site: GTGTAAACAACTCTTGCCAC at -162 (score 4.7)
  tyrR (Shew_1437): Transcriptional regulator of aromatic amino acid biosynthesis
Operon brnQ
  Site: GTGTAATAAGAAGTTTACAC at -102 (score 4.6)
  brnQ (Shew_0769): Branched-chain amino acid transport system carrier protein
Operon SO1117
  Site: GTGTCATACTAAGTTGCCAC at -320 (score 4.6)
  SO1117 (Shew_2851): peptidase M17, leucyl aminopeptidase
Operon hmgC-hmgB
  Site: CTGTCATGAATTGTTTACAA at -169 (score 4.5)
  hmgC (Shew_1438): Fumarylacetoacetase (EC 3.7.1.2)
  hmgB (Shew_1439): Maleylacetoacetate isomerase (EC 5.2.1.2)
Operon Sfri_3409-Sfri_3410
  Sites: ATGTAAAGCATGCTTGACCT at -90 (score 4.4); ATGTAAAGGGTGTTTGACAT at -45 (score 4.1)
  Sfri_3409 (Shew_3626): hypothetical protein
  Sfri_3410 (Shew_3627): transcriptional regulator, XRE family protein
Operon ipdC
  Site: CTGTAACGATATCTTGTCAC at -134 (score 4.1)
  ipdC (Shew_3635): Indole-3-pyruvate decarboxylase (EC 4.1.1.74)
Operon pep3
  Site: GAGGAAATCTTTACTTACAT at -180 (score 4.1)
  pep3 (Shew_2973): peptidase, M13 family
Operon ivdA-ivdB-ivdC-ivdD-ivdE-ivdF-ivdG
  Site: CTGTAAATTCAGCCTGACAA at -168 (score 4.4)
  ivdA (Shew_1667): 3-ketoacyl-CoA thiolase [isoleucine degradation] (EC 2.3.1.16)
  ivdB (Shew_1668): Methylmalonate-semialdehyde dehydrogenase (EC 1.2.1.27)
  ivdC (Shew_1669): Branched-chain acyl-CoA dehydrogenase (EC 1.3.99.12)
  ivdD (Shew_1670): Enoyl-CoA hydratase [valine degradation] (EC 4.2.1.17) / Enoyl-CoA hydratase [isoleucine degradation] (EC 4.2.1.17)
  ivdE (Shew_1671): 3-hydroxyisobutyryl-CoA hydrolase (EC 3.1.2.4)
  ivdF (Shew_1672): 3-hydroxyisobutyrate dehydrogenase (EC 1.1.1.31)
  ivdG (Shew_1673): 3-hydroxyacyl-CoA dehydrogenase [isoleucine degradation] (EC 1.1.1.35)
Operon phhA-phhB
  Site: ATGTAAATTTGAGGTTACAT at -87 (score 4.7)
  phhA (Shew_1435): Phenylalanine-4-hydroxylase (EC 1.14.16.1)
  phhB (Shew_1436): Pterin-4-alpha-carbinolamine dehydratase (EC 4.2.1.96)
Operon aceB-aceA
  Site: CTGTATCGACAAAATTACTA at -393 (score 3.4)
  aceB (Shew_1275): Malate synthase (EC 2.3.3.9)
  aceA (Shew_1276): Isocitrate lyase (EC 4.1.3.1)
Operon bkdA1-bkdA2-bkdB
  Site: TTGTAAAGCTAGCGATACAT at -175 (score 4.7)
  bkdA1 (Shew_1925): Branched-chain alpha-keto acid dehydrogenase, E1 component, alpha subunit (EC 1.2.4.4)
  bkdA2 (Shew_1926): Branched-chain alpha-keto acid dehydrogenase, E1 component, beta subunit (EC 1.2.4.4)
  bkdB (Shew_1927): Dihydrolipoamide acyltransferase component of branched-chain alpha-keto acid dehydrogenase complex (EC 2.3.1.168)
Operon tyrB
  Site: CTGGCATGAAAATTTGCCAA at -141 (score 4)
  tyrB (Shew_1951): Tyrosine aminotransferase (EC 2.6.1.42)
